Receptor: Kcnj1
Organism: Mus musculus
Protein name: ATP-sensitive inward rectifier potassium channel 1

Ligands in cell-cell communication lists:
1. Il16 (Pro-interleukin-16): listed by NicheNet v1; predicted